Curated chemical-gene interactions, Comparative Toxicogenomics Database
Organism: Mus musculus

The compound results in increased expression of mRNA:
- Fasl, Gabrg1, Ticam1, Tlr2 (PMID 35264496)
- Akr1b7, Inhba, Pgr (PMID 33563863)
- Fgfr1 (PMID 36858607)

The compound results in decreased expression of mRNA:
- Ache, Chat, Chrna7, Gabrp, Psen1, Serpina3n (PMID 35264496)

The compound affects the expression of mRNA:
- Cyp19a1 (PMID 33563863)

The compound results in decreased expression of protein:
- Gpx4 (PMID 25960033)

Effects on cell and tissue processes:
- the compound affects behavior (PMID 36858607)
- [the compound affects behavior] which results in increased locomotion involved in locomotory behavior (PMID 36858607)
- the compound results in decreased blastocyst development, in Cleavage Stage, Ovum (PMID 29061322)
- the compound affects cellular calcium ion homeostasis, in Somatosensory Cortex, Neurons (PMID 35264496)
- [the compound affects cellular calcium ion homeostasis] which results in increased abundance of Calcium, in Somatosensory Cortex, Neurons (PMID 35264496)
- [[the compound affects cellular calcium ion homeostasis] which results in increased abundance of Calcium] which results in increased neuronal signal transduction, in Somatosensory Cortex, Neurons (PMID 35264496)
- [the compound affects cellular calcium ion homeostasis] which results in increased neuronal signal transduction, in Somatosensory Cortex, Neurons (PMID 35264496)
- the compound results in decreased embryonic cleavage, in Cleavage Stage, Ovum (PMID 29061322)
- the compound results in decreased locomotion involved in locomotory behavior (PMID 33609686)
- the compound results in increased multicellular organismal response to stress (PMID 25960033)
- [the compound results in increased multicellular organismal response to stress] which results in decreased expression of GPX4 protein, in Testis (PMID 25960033)
- [the compound results in increased multicellular organismal response to stress] which results in decreased positive regulation of eating behavior (PMID 25960033)
- [the compound results in increased multicellular organismal response to stress] which results in decreased positive regulation of multicellular organism growth (PMID 25960033)
- [the compound results in increased multicellular organismal response to stress] which results in decreased positive regulation of organ growth, in Testis (PMID 25960033)
- the compound results in increased negative regulation of corticosterone secretion, in Blood (PMID 33563863)
- the compound results in increased negative regulation of progesterone secretion, in Blood (PMID 33563863)
- the compound results in increased neuronal signal transduction, in Somatosensory Cortex, Neurons (PMID 35264496)
- the compound results in decreased neuron development, in Dentate Gyrus, Neurons (PMID 36858607)
- the compound results in decreased positive regulation of multicellular organism growth (PMID 25960033)

Compound: clothianidin (MeSH C480342)
